COPI-independent Golgi-to-ER retrograde traffic

Organism: Homo sapiens
Source: Reactome R-HSA-6811436

In addition to the better characterized COPI-dependent retrograde Golgi-to-ER pathway, a second COPI-independent pathway has also been identified. This pathway is RAB6 dependent and transports cargo such as glycosylation enzymes and Shiga and Shiga-like toxin through tubular carriers rather than vesicles (White et al, 1999; Girod et al, 1999; reviewed in Heffernan and Simpson, 2014). In the absence of a COPI coat, the membrane curvature necessary to initiate tubulation may be provided through the action of phospholipase A, which hydrolyzes phospholipids at the sn2 position to yield lysophospholipids. This activity is countered by lysophospholipid acyltransferases, and the balance of these may influence whether transport tubules or transport vesicles form (de Figuiredo et al, 1998; reviewed in Bechler et al, 2012). RAB6-dependent tubules also depend on the dynein-dynactin motor complex and the hoomodimeric Bicaudal proteins (Matanis et al, 2002; Yamada et al, 2013; reviewed in Heffernan and Simpson, 2014).
References, PMID: 10562278, 10559986, 23783758, 12447383, 9671731, 25233431, 22130221

Parent pathway: Golgi-to-ER retrograde transport

Steps, following the curated links (steps without a link are placed after those that make their inputs):

Step 1: RAB6:GTP and BICD homodimers bind COPI-independent Golgi-to-ER retrograde cargo
BICD dimer [cytosol] + COPI-independent Golgi-to-ER cargo [Golgi membrane] + RAB6:GTP [Golgi membrane] → RAB6:GTP:BICD dimer:COPI-independent retrograde cargo [Golgi membrane]
COPI-independent retrograde traffic from the Golgi to the ER depends on RAB6 and involves formation of membrane tubules instead of classical transport vesicles. COPI-dependent and COPI-independent retrograde transport appear to have distinct cargo, as anti-COPI antibodies inhibit the traffic of KDEL-containing receptors, but not that of Shiga or Shiga-like toxins, or of Golgi-resident glycosylation enzymes (White et al, 1999; Girod et al, 1999). It is not yet clear how membrane tubules formation is initiated, however cargo type and concentration, as well as lipid composition may contribute (Martinez et al, 1997; Simpson et al, 2006; de Figueiredo et al, 1998; de Figueiredo et al, 1999; reviewed in Heffernan and Simpson 2014). The presence of sn2-lysophospholipids in the Golgi membrane generates curved membranes that are thought to favour tubule formation. Lysophospholipids are generated by the activity of phopholipase A2 enzymes that hydrolyze the fatty acid at the sn-2 position; this activity is counteracted by the activity of lysophospholipid acyltransferases (LPATs). The balance of these two activities at the Golgi membrane is thought to play a role in determining whether COPI-dependent or -independent transport is favoured (de Figueiredo et al, 1998; de Figueiredo et al, 1999; Schmidt et al, 2009; reviewed in Heffernan and Simpson, 2014). Recent studies have also implicated the coiled coil homodimer Bicaudal-D (BICD) proteins in COPI-independent retrograde traffic. BICD proteins bind RAB6:GTP with their C-terminal ends and the dynein:dynactin motor complex with their N-terminal ends and in this way are thought to facilitate the recruitment of motor proteins to the RAB6 retrograde pathway (Hoogenraad et al, 2001; Matanis et al, 2002; Young et al, 2005; Januschke et al, 2007).
Where:
  BICD dimer = any of BICD1 dimer, BICD2 dimer
  BICD1 dimer = complex of 2 BICD1
  BICD2 dimer = complex of 2 BICD2
  COPI-independent Golgi-to-ER cargo = any of GALNT2(1-571), GALNT1(1-559)
  RAB6:GTP = complex of GTP, RAB6
  RAB6 = any of RAB6A, RAB6B
  RAB6:GTP:BICD dimer:COPI-independent retrograde cargo = complex of BICD dimer, COPI-independent Golgi-to-ER cargo, RAB6:GTP
References, PMID: 10562278, 11483508, 10359595, 10559986, 9050864, 17827179, 12447383, 15483056, 9671731, 19635840, 25233431, 16314391
Followed by: step 2

Step 2: RAB6:GTP displaces PAFAH1B1 from dynein:dynactin complex
Dynein:Dynactin:microtubules:PAFAH1B1 [cytosol] + RAB6:GTP:BICD dimer:COPI-independent retrograde cargo [Golgi membrane] → RAB6:GTP:BICD dimer:COPI-independent retrograde cargo:Dynein:Dynactin:microtubules [Golgi membrane] + PAFAH1B1 [cytosol]
Retrograde tubule formation may depend on the minus-end directed dynein-dynactin motor complex, which is recruited to the Golgi through interaction with both RAB6 and BICD (Short et al, 2002; Hoogenraad et al, 2001; Matanis et al, 2002; Young et al, 2005; Januschke et al, 2007). Interaction of dynein:dynactin with RAB6:GTP activates the motor protein by displacing the PAFAH1B1 protein, which otherwise keeps the motor "idling" (Yamada et al, 2013; reviewed in Heffernan and Simpson, 2014).
Where:
  Dynein:Dynactin:microtubules:PAFAH1B1 = complex of Dynein:Dynactin:microtubule, PAFAH1B1
  Dynein:Dynactin:microtubule = complex of Dynactin, Microtubule, Dynein complex
  Dynactin = complex of Dynactin rod, Dynactin arm
  Dynactin rod = complex of CAPZ, Arp1 octameric polymer, Arp11:p62:p25:p27
  CAPZ = any of CAPZA1:CAPZB, CAPZA2:CAPZB, CAPZA3:CAPZB
  CAPZA1:CAPZB = complex of CAPZA1, CAPZB
  CAPZA2:CAPZB = complex of CAPZB, CAPZA2
  CAPZA3:CAPZB = complex of CAPZA3, CAPZB
  Arp1 octameric polymer = complex of 8 ACTR1A
  Arp11:p62:p25:p27 = complex of ACTR10, Pointed end complex
  Pointed end complex = complex of DCTN4, DCTN5, DCTN6
  Dynactin arm = complex of DCTN1 dimer, Dynactin shoulder
  DCTN1 dimer = complex of 2 DCTN1
  Dynactin shoulder = complex of Dynamitin tetramer, DCTN3 dimer
  Dynamitin tetramer = complex of 4 DCTN2
  DCTN3 dimer = complex of 2 DCTN3
  Microtubule = complex of 13 Microtubule protofilament
  Dynein complex = complex of 2 DLCs, 2 DLIs, DHC dimer, 2 DICs
  DLCs = any of DYNLL1, DYNLL2
  DLIs = any of DYNC1LI2, DYNC1LI1
  DHC dimer = complex of 2 DYNC1H1
  DICs = any of DYNC1I1, DYNC1I2
  RAB6:GTP:BICD dimer:COPI-independent retrograde cargo:Dynein:Dynactin:microtubules = complex of Dynein:Dynactin:microtubule, RAB6:GTP:BICD dimer:COPI-independent retrograde cargo
References, PMID: 11483508, 17827179, 23783758, 12447383, 15483056, 25233431, 12401177
Followed by: step 3

Step 3: Dynein drives COPI-independent retrograde traffic from the Golgi to the ER
RAB6:GTP:BICD dimer:COPI-independent retrograde cargo:Dynein:Dynactin:microtubules [Golgi membrane] + ATP [cytosol] → ADP [cytosol] + Dynein:Dynactin:microtubule [cytosol] + BICD dimer [cytosol] + RAB6:GTP:COPI-independent retrograde Golgi-to-ER cargo [endoplasmic reticulum membrane]
Activators (+): RAB3GAP1:RAB3GAP2:RAB18:GTP [endoplasmic reticulum membrane] | 2-lysophosphatidylcholine [Golgi membrane]
The RAB6 pathway moves select retrograde cargo from the Golgi to the ER in a motor-dependent manner, although the precise details of this translocation remain to be worked out (Girod et al, 1999; White et al, 1999; reviewed in Heffernan and Simpson, 2014). Active RAB18 at the ER membrane may contribute to targeting and fusion of COPI-independent retrograde carriers through interaction with ER-localized tethering factors (Dejgaard et al, 2008; Gerondopoulos et al, 2014; Gillingham et al, 2014)
Where:
  RAB6:GTP:COPI-independent retrograde Golgi-to-ER cargo = complex of RAB6:GTP, COPI-independent Golgi-to-ER cargo
  RAB3GAP1:RAB3GAP2:RAB18:GTP = complex of RAB18:GTP, RAB3GAP complex
  RAB18:GTP = complex of RAB18, GTP
  RAB3GAP complex = complex of RAB3GAP1(1-981), RAB3GAP2
  2-lysophosphatidylcholine = 1-O-acyl-sn-glycero-3-phosphocholine(1+)
References, PMID: 10562278, 24891604, 10559986, 25453831, 18664496, 25233431

Step 4: RAB3GAP1:RAB3GAP2 recruits RAB18:GCDP to ER
RAB3GAP complex [endoplasmic reticulum membrane] + RAB18:GDP [cytosol] → RAB3GAP1:RAB3GAP2:RAB18:GDP [endoplasmic reticulum membrane]
RAB18 is a highly conserved RAB GTPase with roles in Golgi to ER trafficking, lipid droplet formation and the regulation of secretory granules and peroxisomes (Dejgaard et al, 2008; Gerondopoulos et al, 2014; Martin et al, 2005; Ozeki et al, 2005; Vazquez-Martinez et al, 2007; Gronemeyer et al, 2013). RAB18 is recruited to the ER membrane by the RAB18 GEF complex RAB3GAP1:RAB3GAP2, a complex that was initially identified and characterized for its GAP activity towards RAB3 (Gerondopoulos et al, 2013; Fukui et al, 1997; Nagano et al, 1998).
Where:
  RAB18:GDP = complex of RAB18, GDP
  RAB3GAP1:RAB3GAP2:RAB18:GDP = complex of RAB3GAP complex, RAB18:GDP
References, PMID: 9030515, 23333653, 16207721, 9733780, 24891604, 17488286, 18664496, 15914536
Followed by: step 5

Step 5: RAB3GAP1:RAB3GAP2 promotes nucleotide exchange on RAB18
GTP [cytosol] + RAB3GAP1:RAB3GAP2:RAB18:GDP [endoplasmic reticulum membrane] → GDP [cytosol] + RAB3GAP1:RAB3GAP2:RAB18:GTP [endoplasmic reticulum membrane]
Catalyst: RAB3GAP1:RAB3GAP2:RAB18:GDP [endoplasmic reticulum membrane], guanyl-nucleotide exchange factor activity (active unit: RAB3GAP1(1-981))
The RAB3GAP1:RAB3GAP2 complex promotes nucleotide exchange of RAB18 at the ER membrane, activating it (Gerondopoulos et al, 2014). How active RAB18 contributes to COPI-independent retrograde Golgi-to-ER traffic remains to be worked out, however a role in tubule tethering is postulated based on the interaction of RAB18 with components of the ER localized NRZ tethering factor (Dejgaard et al, 2008; Gerondopoulos et al, 2014; Gillingham et al, 2014).
References, PMID: 24891604, 25453831, 18664496

Step 6: LPAAT3 acylates lysophosphatidylcholine to yield phosphatidylcholine
AA-CoA [cytosol] + 2-lysophosphatidylcholine [Golgi membrane] → CoA-SH [cytosol] + PC [Golgi membrane]
Catalyst: AGPAT3 [Golgi membrane], 1-acylglycerol-3-phosphate O-acyltransferase activity (EC 2.3.1.51)
AGPAT3 is an acyltransferase that can act on lysophosphatidylcholine to generate phosphatidylcholine (Prasad et al, 2011; Echard at al, 1998). This activity may counter the membrane tubule-inducing activity of Golgi PLA2 enzymes, thus favouring COPI-dependent vesicle formation over COPI-indendent retrograde traffic. While many lysophospholipid acyltransferases are ER-localized, AGPAT3 has been shown to also be present at the Golgi membrane, making it well situated to counter PLA2 activity during membrane tubule formation (Drecktah et al, 2003; Schmidt et al, 2009; reviewed in Ha et al, 2012; Heffernan and Simpson, 2014).
Where:
  AA-CoA = arachidonoyl-CoA(4-)
  CoA-SH = coenzyme A(4-)
  PC = 1,2-diacyl-sn-glycero-3-phosphocholine
References, PMID: 22562055, 21173190, 12925777, 19635840, 25233431

Step 7: PLA2s hydrolyze phospholipids at the Golgi membrane
H2O [cytosol] + PC [Golgi membrane] → fatty acid [cytosol] + 2-lysophosphatidylcholine [Golgi membrane]
Catalyst: cPLA2s [cytosol], A2-type glycerophospholipase activity (EC 3.1.1.4)
Phospholipase A (PLA2) hydrolyzes the sn-2 position of phospholipids, releasing a fatty acid and a lysophospholipid (reviewed in Six and Dennis, 2000; Kudo and Murakami, 2002). A number studies have highlighted roles for a number of PLA2s in the maintenance of Golgi function and structure (de Figueiredo et al, 1998; de Figueiredo et al, 1999). PLAs may generate phospholipid and fatty acid products that recruit effectors of Golgi function and trafficking to the membrane or that affect downstream signaling pathways. Alternately, PLA2s may contribute directly to tubule formation at the Golgi through the production of the membrane-curvature inducing lysophospholipid (reviewed in Bechler et al, 2012). PLA2s may be recruited to the Golgi in response to changes in Ca2+ and/or cargo concentration that occur as a result of secretory traffic (Micaroni et al, 2010; San Pietro et al, 2009; Pulvirenti et al, 2008).
Where:
  cPLA2s = any of PAFAH Ib, PLA2G4A, PLA2G6
  PAFAH Ib = complex of PAFAH1B2, 2 PAFAH1B1, PAFAH1B3
References, PMID: 11080672, 10359595, 19753100, 9671731, 20420828, 12432908, 22130221, 18641641

Genes (34): ACTR10, ACTR1A, AGPAT3, BICD1, BICD2, CAPZA1, CAPZA2, CAPZA3, CAPZB, DCTN1, DCTN2, DCTN3, DCTN4, DCTN5, DCTN6, DYNC1H1, DYNC1I1, DYNC1I2, DYNC1LI1, DYNC1LI2, DYNLL1, DYNLL2, GALNT1, GALNT2, PAFAH1B1, PAFAH1B2, PAFAH1B3, PLA2G4A, PLA2G6, RAB18, RAB3GAP1, RAB3GAP2, RAB6A, RAB6B